(S)-3-Hydroxyhexadecanoyl-CoA (cpd03113) in ModelSEED biochemistry

formula C37H62N7O18P3S, charge -4, mass 1018.0; SMILES CCCCCCCCCCCCC[C@H](O)CC(=O)SCCNC(=O)CCNC(=O)[C@H](O)C(C)(C)COP(=O)([O-])OP(=O)([O-])OC[C@H]1O[C@@H](n2cnc3c(N)ncnc32)[C@H](O)[C@@H]1OP(=O)([O-])[O-]; InChIKey DEHLMTDDPWDRDR-BCIKBWLNSA-J

Synonyms: (3S)-hydroxyhexadecanoyl-CoA; (S)-3-hydroxypalmitoyl-CoA; (SS)-3-hydroxyhexadecanoyl-CoA(4-); 3'-phosphonatoadenosine 5'-{3-[(3R)-3-hydroxy-4-({3-[(2-{[(3S)-3-hydroxyhexadecanoyl]sulfanyl}ethyl)amino]-3-oxopropyl}amino)-2,2-dimethyl-4-oxobutyl] diphosphate}; 3S-hydroxyhexadecanoyl-AoA

KEGG C05258; MetaCyc CPD0-2232; ChEBI 62613; BiGG 3hhdcoa

Formed in:
- (S)-3-Hydroxyhexadecanoyl-CoA [inside] <=> (S)-3-Hydroxyhexadecanoyl-CoA [outside] (rxn31573)
Consumed in:
- NAD + (S)-3-Hydroxyhexadecanoyl-CoA <=> NADH + H+ + 3-Oxopalmitoyl-CoA (rxn03239, EC 1.1.1.211, 1.1.1.35)
- (S)-3-Hydroxyhexadecanoyl-CoA <=> H2O + (2E)-Hexadecenoyl-CoA (rxn03240, EC 4.2.1.17, 4.2.1.74)